Category: Brachydactyly syndrome type E
Organism: Homo sapiens
Source: DisGeNet, disease

Members (2):
1. HOXD13, PTHLH